MNXR196518: maleylacetate reductase

Reaction: Maleylacetate + NAD(P)H = NAD(P) + 3-oxoadipate
Not balanced or not checked.
EC numbers: 1.3.1.32 (maleylacetate reductase)

The same reaction in each source database:
- ModelSEED rxn20159 (maleylacetate reductase; 3-oxoadipate:NAD(P)+ oxidoreductase; MALEYLACETATE-REDUCTASE-RXN.c; maleolylacetate reductase): 3-Oxoadipate + NAD-P-OR-NOP = H+ + Maleylacetate + NADH-P-OR-NOP
